Type: synthetic organic

Targets:
- mechanistic target of rapamycin kinase [MTOR] (inhibitor, inhibition; pIC50 5.8; human; PMID 21316229)
- phosphatidylinositol-4,5-bisphosphate 3-kinase catalytic subunit alpha [PIK3CA] (inhibitor, inhibition; pIC50 7.8; human; PMID 21316229)
- phosphatidylinositol-4,5-bisphosphate 3-kinase catalytic subunit beta [PIK3CB] (inhibitor, inhibition; pIC50 6.9; human; PMID 21316229)
- phosphatidylinositol-4,5-bisphosphate 3-kinase catalytic subunit delta [PIK3CD] (inhibitor, inhibition; pIC50 6.3; human; PMID 21316229)
- phosphatidylinositol-4,5-bisphosphate 3-kinase catalytic subunit gamma [PIK3CG] (inhibitor, inhibition; pIC50 7.4; human; PMID 21316229)

Ligand: izorlisib